Source: MetaCyc pathway diagram

Processes:
1. phosphoenolpyruvate + H2O + D-erythrose 4-phosphate <=> phosphate + 3-deoxy-D-arabino-heptulosonate 7-phosphate
   catalysed by: AroA (needs or is activated by Co2+, Cd2+) (inhibited by p-hydroxymercuribenzoate, prephenate, Cu2+, chorismate, 3-bromopyruvate); AroF (inhibited by tyr, 3-deoxy-D-arabino-heptulosonate 7-phosphate, phosphate); AroH (needs or is activated by Fe2+) (inhibited by trp); AroG (needs or is activated by Fe2+) (inhibited by L-dihydrophenylalanine, β-2-thienyl-D,L-Alanine, ala, 3-propylphosphoenolpyruvate, 3-methylphosphoenolpyruvate, 2,3-diphospho-D-glycerate, 2-phospho-D-glycerate, phe)
2. 3-deoxy-D-arabino-heptulosonate 7-phosphate => phosphate + 3-dehydroquinate
   catalysed by: pentafunctional AROM polypeptide; AroB (needs or is activated by Co2+, NAD+, Zn2+) (inhibited by α-(2,6-anhydro-3-deoxy-D-arabino-heptulopyranosid)onate 7-phosphate, α-(2,6-anhydro-3-deoxy-D-arabino-heptulopyranosid)onate 7-phosphonate, 3-deoxy-D-arabino-heptulosonate 7-phosphate, NAD+, β-(2,6-anhydro-3-deoxy-D-arabino-heptulopyranosid)onate 7-phosphate, a oxygen substituted quinate, DAHP-o-methyl glycoside); AroB (needs or is activated by Mn2+, NAD+) (inhibited by Cd2+, Cu2+, NADH)
3. 3-dehydroquinate <=> H2O + 3-dehydroshikimate
   catalysed by: shikimate dehydrogenase [chloroplast]; AroD (inhibited by diethylpyrocarbonate, chloride, acetate, succinate, 3-dehydroquinate, sodium tetrahydridoborate); pentafunctional AROM polypeptide; QuiB; QsuC; AroQ; periplasmic dehydroquinate dehydratase; AroD; AroC
4. NADPH + H+ + 3-dehydroshikimate <=> shikimate + NADP+
   catalysed by: AroD; AroE; shikimate dehydrogenase [chloroplast]; pentafunctional AROM polypeptide
5. H+ + NAD(P)H + 3-dehydroshikimate => shikimate + NAD(P)+
   catalysed by: YdiB
6. ATP + shikimate <=> H+ + shikimate 3-phosphate + ADP
   catalysed by: AroL; AroI (needs or is activated by Mg2+) (inhibited by EDTA, prephenate, p-hydroxymercuribenzoate, shikimate 3-phosphate, chorismate, ADP); shikimate kinase; pentafunctional AROM polypeptide; AroK
7. phosphoenolpyruvate + shikimate 3-phosphate <=> phosphate + 5-enolpyruvoyl-shikimate 3-phosphate
   catalysed by: AroA (needs or is activated by phosphoenolpyruvate) (inhibited by 5-enolpyruvoyl-shikimate 3-phosphate, pyruvate, PLP, glyphosate, 3-bromopyruvate); AroE (needs or is activated by ammonium, Na+, Cs+, Rb+, K+, Li+) (inhibited by glyphosate); pentafunctional AROM polypeptide
8. 5-enolpyruvoyl-shikimate 3-phosphate => chorismate + phosphate
   catalysed by: AroF; AroC (needs or is activated by FMNH2) (inhibited by (6S)-6-fluoro-5-enolpyruvoylshikimate 3-phosphate, (6R)-6-fluoro-5-enolpyruvoylshikimate 3-phosphate)
9. chorismate <=> prephenate
   catalysed by: AroH (inhibited by prephenate); chorismate mutase; TyrA (inhibited by prephenate, tyr); chorismate mutase [chloroplast] (needs or is activated by trp [chloroplast]) (inhibited by phe [chloroplast], tyr [chloroplast]); AroA (inhibited by prephenate); PheA (inhibited by 2,4,6-trinitrobenzene sulfonate, (S)-2-hydroxyglutarate, phe, citrate, prephenate); chorismate mutase [chloroplast] (needs or is activated by trp [chloroplast]) (inhibited by tyr [chloroplast], phe [chloroplast])
10. prephenate + H+ <=> CO2 + keto-phenylpyruvate + H2O
   catalysed by: PheC; PheA (needs or is activated by leu, met) (inhibited by phe, trp); PheA (inhibited by α-oxo-1-carboxy-5,6-dihydrothiopyranpropanoate S-oxide, N-ethylmaleimide, 5,5'-dithio-bis-2-nitrobenzoate, α-oxo-1-carboxy-4-tetrahydrothiopyranpropanoate S-oxide, chorismate, trans-aconitate, tetranitromethane, cis-aconitate, phe)
11. keto-phenylpyruvate + glu <=> 2-oxoglutarate + phe
   catalysed by: IlvE; aromatic amino acid aminotransferase I; AroJ (inhibited by glu); phenylalanine transaminase; AspC (needs or is activated by PLP) (inhibited by 2-methylaspartate, maleate); TyrB (needs or is activated by PLP) (inhibited by 3-methyl-2-oxobutanoate, leu, tyr); HisC (needs or is activated by PLP) (inhibited by phe, tyr, L-histidinol phosphate); aromatic amino acid transaminase; tryptophan aminotransferase [cytoplasm]

Pathway name: superpathway of L-phenylalanine biosynthesis

Identifier: PWY-6628
